Trinitrotoluene: biotransformation pathway (enviPath, EAWAG-BBD)

2,4,6-Trinitrotoluene is a yellow, odorless solid that does not occur naturally in the environment. It is commonly known as TNT and is an explosive used in military shells, bombs, and grenades, in industrial uses, and in underwater blasting. TNT production in the United State occurs solely at military arsenals. Accidental release of TNT has contaminated groundwater and soil at numerous munition manufacturing sites. The U.S. EPA has listed TNT as a priority pollutant and has recommended its removal from contaminated sites. TNT is toxic to algae and invertebrates and chronic exposure to TNT by humans causes harmful health effects, including anemia and abnormal liver function, cataract development, and skin irritation. The EPA has determined that TNT is a possible human carcinogen, based on animal studies. This page shows only aerobic TNT degradation pathway. Its anaerobic degradation is documented elsewhere in the EAWAG-BBD. Microbial transformation of TNT usually begins with reduction of one of the nitro groups. The enzymes which catalyze these reductions are "non-specific" NAD(P)H dependent nitroreductases and are largely uncharacterized. One exception is a nitrobenzene nitroreducatase, purified from P. pseudoalcaligenes JS52, which can transform TNT to the mono- and dihydroxylamino intermediates. As its name suggests, this enzyme was originally found to reduce nitrobenzene. Aerobic bacteria are able to reduce 2 of the 3 nitro groups of TNT; the reduction of the third nitro group requires anaerobic conditions. While denitration is often a major reaction in the biodegradation of nitrosubstituted compounds, bacterial denitration of TNT or its reduction products has been demonstrated in only a few cases. One example is shown below in which 2-amino-4-nitro-toluene is produced from 2-amino-4,6-dinitrotoluene. In addition, [http://www.ncbi.nlm.nih.gov/pubmed/9198535| Martin et al. (1997)] showed that P. savastanoi can generate 2,4-dinitrotoluene from TNT. The formation of Meisenheimer complexes from TNT has been described in at least 3 bacterial strains, including Rhodococcus erythropolis and Mycobacterium sp. ([http://www.ncbi.nlm.nih.gov/pubmed/16349484|Vorbeck et al., 1998]). These complexes result from the nucleophilic attack by a hydride ion on the aromatic ring. Formation of the hydride complexes could not be identified with the recently isolated TNT-enriched strains TNT-8 and TNT-32, nor with Pseudomonas sp. strain A (2NT-). However, these strains are able to carry out nitro-group reduction, as shown below. [http://www.ncbi.nlm.nih.gov/pubmed/9687442|French et al. (1998)] demonstrated that the enzyme pentaerythritol tetranitrate reductase from Enterobacter cloacae catalyzes the formation of both the hydride- and dihydride-Meisenheimer complexes. Generally, complete mineralization of TNT is only detected with bacterial consortia. Many of the products of TNT biodegradation are highly reactive and covalently bind to cellular components and any solid supports (such as soil) present in the medium. The latter prevents or prolongs the mineralization process, but also hinders a further spread of TNT contaminants. Several authors have noted the formation of, as yet, unidentified compounds during TNT biodegradation. These have not been included in the pathway map.